SPIKE map: Autophagy (part 1 of 2)

Organism: Homo sapiens

Autophagy is a highly conserved process by which intracellular contents are engulfed and self-consumed by de-novo formed autophagosomes. These double- or multi-membrane enclosed vesicles, formed de novo, surround portions of cytosol, including organelles such as mitochondria and endoplasmic reticulum (ER). The mature autophagosome eventually fuses with the lysosome, forming an autolysosome, in which its contents are degraded by lysosomal enzymes. Autophagy is a mechanism by which the cell recycles cellular building blocks and nutrients, scavenges damaged organelles and aggregated, misfolded proteins, and disposes of intracellular pathogens. As such, the autophagic process plays a critical role in maintaining cellular homeostasis, and especially contributes to cell survival during times of stress. Autophagy is often observed during programmed cell death, where it may serve to either prevent further damage and counter the death stimulus, or may actually facilitate cell death by excessive self-consumption. At the molecular level, a group of Atg genes, originally identified in yeast, mediate the induction, nucleation, and elongation of the autophagosome membrane. Several signaling pathways, including those that sense growth factors, nutrient and energy availability, converge on the mTOR kinase, a central regulator of autophagy induction.

Compartments: SPIKE_cell

Species
- Active_MAP1LC3B: GeneID 81631
- Active_C12orf44: GeneID 60673
- Active_ATG4A: GeneID 115201
- Active_RAF1: GeneID 5894
- Active_HMGB1: GeneID 3146
- Active_TSC2: GeneID 7249
- Active_BECN1: GeneID 8678
- Active_GABARAPL1: GeneID 23710
- Active_CDK1: GeneID 983
- Active_MTOR: GeneID 2475
- Active_ATG12: GeneID 9140
- Active_CFLAR: GeneID 8837
- Active_PINK1: GeneID 65018
- Active_ULK1: GeneID 8408
- Active_RHEB: GeneID 6009
- Active_PIK3R4: GeneID 30849
- Active_ATG16L1: GeneID 55054
- Active_ATG7: GeneID 10533
- Active_UVRAG: GeneID 7405
- Active_RPTOR: GeneID 57521
- Active_AKT1: GeneID 207
- Active_KIAA0226: GeneID 9711
- Active_CASP3: GeneID 836
- Active_PMAIP1: GeneID 5366
- Active_RB1CC1: GeneID 9821
- Active_MLST8: GeneID 64223
- Active_TSC1: GeneID 7248
- Active_ULK2: GeneID 9706
- Active_ATM: GeneID 472
- Active_TNFAIP3: GeneID 7128
- Active_AKT1S1: GeneID 84335
- Active_DAPK3: GeneID 1613
- Active_GABARAP: GeneID 11337
- Active_DAPK1: GeneID 1612
- Active_DAP: GeneID 1611
- Active_WIPI1: GeneID 55062
- Active_SH3GLB1: GeneID 51100
- Active_FKBP8: GeneID 23770
- Active_STK11: GeneID 6794
- Active_BNIP3: GeneID 664
- Active_WIPI2: GeneID 26100
- Active_ATG9A: GeneID 79065
- Active_DYNLL1: GeneID 8655
- Active_TRAF6: GeneID 7189
- Active_ATG13: GeneID 9776
- Active_ATG4B: GeneID 23192
- Active_MTMR14: GeneID 64419
- Active_GABARAPL2: GeneID 11345
- Active_PIK3C3: GeneID 5289
- Active_BCL2L11: GeneID 10018
- Active_ATG5: GeneID 9474
- Active_MTMR3: GeneID 8897
- Active_AMBRA1: GeneID 55626
- Active_CISD2: GeneID 493856
- Active_BCL2: GeneID 596
- Active_FOXO1: GeneID 2308
- Active_BCL2L1: GeneID 598
- Active_ATG14: GeneID 22863
- Active_ZFYVE1: GeneID 53349
- Active_FAM48A: GeneID 55578
- Active_MCL1: GeneID 4170
- Active_CDK5: GeneID 1020
- Active_ATG4D: GeneID 84971
- Active_CAMKK2: GeneID 10645
- Active_ATG3: GeneID 64422
- Active_MYL12A: GeneID 10627
- Active_MYL5: GeneID 4636
- Active_MYL10: GeneID 93408
- Active_MYL12B: GeneID 103910
- Active_MYL7: GeneID 58498
- Active_MAP2K1: GeneID 5604
- Active_MAP2K2: GeneID 5605
- Active_HRAS: GeneID 3265
- Active_NRAS: GeneID 4893
- Active_KRAS: GeneID 3845
- Active_CAPN1: GeneID 823
- Active_CAPNS1: GeneID 826
- Active_CAPN2: GeneID 824
- Active_CAPN3: GeneID 825
- Active_CAPN5: GeneID 726
- Active_CAPN6: GeneID 827
- Active_CAPN7: GeneID 23473
- Active_CAPN8: GeneID 388743
- Active_CAPN9: GeneID 10753
- Active_CAPN10: GeneID 11132
- Active_CAPN11: GeneID 11131
- Active_CAPN12: GeneID 147968
- Active_CAPN13: GeneID 92291
- Active_CAPN14: GeneID 440854
- Active_RRAGC: GeneID 64121
- Active_RRAGA: GeneID 10670
- Active_RRAGD: GeneID 58528
- Active_RRAGB: GeneID 10325
- Active_RPS6KA1: GeneID 6195
- Active_RPS6KA3: GeneID 6197
- Active_MAPK1: GeneID 5594
- Active_MAPK3: GeneID 5595
- Active_MAPK4: GeneID 5596
- Active_MAPK6: GeneID 5597
- Active_MAPK7: GeneID 5598
- Active_CASP6: GeneID 839
- Active_CASP7: GeneID 840
- phosphatidylinositol 3-phosphate: symbol phosphatidylinositol_3_phosphate
- phosphatidylethanolamine: symbol PE
- AMP
- macroautophagy: symbol Autophagy; fixed
- nutrient deprivation: symbol nutrient_deprivation; fixed
- Autophagosome: fixed
- Amino acids: symbol Amino_acids; fixed
- Reactive Oxygen/Nitrogen Species/: symbol ROS_RNS; fixed
- Active_myosin II: symbol Active_myosin_II; GeneID WSC:F-000019
- Active_ULK_complex: symbol Active_ULK_complex; GeneID 9706; GeneID 9776; GeneID 8408; GeneID 9821; GeneID 60673
- Active_LC3 (Atg8/MAP1LC3B) -PE conjugation: symbol Active_LC3_PE; GeneID 16038; GeneID 81631
- Active_Atg5-Atg12-Atg16: symbol Active_Atg5_12_16; GeneID 55054; GeneID 9140; GeneID 9474
- Active_mTOR complex1: symbol Active_mTORC1; GeneID 64223
- Active_Atg5-Atg12 conjugation: symbol Active_Atg5_12; GeneID 9140; GeneID 9474
- Active_dynein: GeneID 8655
- Active_microtubules: symbol Active_MT
- Active_GABARAP form II: symbol Active_GABARAP_PE; GeneID 11337
- Active_GABARAPL1 form II: symbol Active_GABARAPL1_PE; GeneID 23710
- Active_vVps34 Class III PI3K complex with Rubicon: symbol Active_hVPs34_Complex_III; GeneID 8678; GeneID 5289; GeneID 7405; GeneID 30849; GeneID 9711
- Active_Vps34Class III  PI3K complex: symbol Active_hVps34_Complex_I; GeneID 22863; GeneID 8678; GeneID 5289; GeneID 30849
- Active_Vps34 Class III PI3K complex with UVRAG: symbol Active_hVps34_Complex_II; GeneID 8678; GeneID 5289; GeneID 7405; GeneID 30849
- Active_Calcium-Calmodulin complex: symbol Active_Ca_CaM
- Active_GABARAP-L2/GATE-16 form II : symbol Active_GATE_16_PE; GeneID 16038; GeneID 11345
- Active_5'-AMP-activated protein kinase: symbol Active_AMPK
- mysoin light chains, regulatory non muscle: symbol RLC__nonmuscle_; GeneID 10627; GeneID 4636; GeneID 93408; GeneID 103910; GeneID 58498
- Mitogen-activated protein kinase kinase1/2: symbol MKK1_2; GeneID 5604; GeneID 5605
- Atg8 homologues: symbol GABARAP_family
- Ras: GeneID 3265; GeneID 4893; GeneID 3845
- calcium-activated neutral proteases: symbol Calpains; GeneID 823; GeneID 826; GeneID 824; GeneID 825; GeneID 726; GeneID 827; GeneID 23473; GeneID 388743
- RAG family proteins: symbol RAG; GeneID 64121; GeneID 10670; GeneID 58528; GeneID 10325
- RSK1_2: GeneID 6195; GeneID 6197
- ERK - MAPKs: symbol ERK; GeneID 5594; GeneID 5595; GeneID 5596; GeneID 5597; GeneID 5598
- Executioner caspases: symbol Caspases_effector; GeneID 836; GeneID 839; GeneID 840
- NonActive_ATG4D: GeneID 84971
- NonActive_GABARAPL1: GeneID 23710
- NonActive_ULK1: GeneID 8408
- NonActive_ATG13: GeneID 9776
- NonActive_RB1CC1: GeneID 9821
- NonActive_UVRAG: GeneID 7405
- NonActive_ULK2: GeneID 9706
- NonActive_5'-AMP-activated protein kinase: symbol NonActive_AMPK
- NonActive_GABARAP-L2/GATE-16 form II : symbol NonActive_GATE_16_PE; GeneID 16038; GeneID 11345
- NonActive_GABARAPL1 form II: symbol NonActive_GABARAPL1_PE; GeneID 23710
- NonActive_GABARAP form II: symbol NonActive_GABARAP_PE; GeneID 11337
- NonActive_GABARAPL2: GeneID 11345
- NonActive_GABARAP: GeneID 11337
- NonActive_MTOR: GeneID 2475
- NonActive_BECN1: GeneID 8678
- NonActive_RPTOR: GeneID 57521
- NonActive_PIK3C3: GeneID 5289
- NonActive_RHEB: GeneID 6009
- NonActive_TSC2: GeneID 7249
- NonActive_AKT1S1: GeneID 84335
- NonActive_MCL1: GeneID 4170
- NonActive_ATG5: GeneID 9474
- NonActive_ATG16L1: GeneID 55054
- NonActive_RAF1: GeneID 5894
- NonActive_ATG9A: GeneID 79065
- NonActive_BCL2: GeneID 596
- NonActive_BCL2L1: GeneID 598
- NonActive_MAP1LC3B: GeneID 81631
- NonActive_ATG4A: GeneID 115201
- NonActive_ATG4B: GeneID 23192
- NonActive_ATG7: GeneID 10533
- NonActive_FKBP8: GeneID 23770
- NonActive_Vps34Class III  PI3K complex: symbol NonActive_hVps34_Complex_I; GeneID 22863; GeneID 8678; GeneID 5289; GeneID 30849
- NonActive_CAMKK2: GeneID 10645
- NonActive_DAPK3: GeneID 1613
- NonActive_LC3 (Atg8/MAP1LC3B) -PE conjugation: symbol NonActive_LC3_PE; GeneID 16038; GeneID 81631
- NonActive_SH3GLB1: GeneID 51100
- NonActive_HMGB1: GeneID 3146
- NonActive_DAP: GeneID 1611
- NonActive_ATM: GeneID 472
- NonActive_ATG3: GeneID 64422
- NonActive_AMBRA1: GeneID 55626
- NonActive_STK11: GeneID 6794
- NonActive_DAPK1: GeneID 1612
- NonActive_MAPK1: GeneID 5594
- NonActive_MAPK3: GeneID 5595
- NonActive_MAPK4: GeneID 5596
- NonActive_MAPK6: GeneID 5597
- NonActive_MAPK7: GeneID 5598
- NonActive_RRAGC: GeneID 64121
- NonActive_RRAGA: GeneID 10670
- NonActive_RRAGD: GeneID 58528
- NonActive_RRAGB: GeneID 10325
- NonActive_MAP2K1: GeneID 5604
- NonActive_MAP2K2: GeneID 5605
- NonActive_myosin II: symbol NonActive_myosin_II; GeneID WSC:F-000019
- NonActive_MYL12A: GeneID 10627
- NonActive_MYL5: GeneID 4636
- NonActive_MYL10: GeneID 93408
- NonActive_MYL12B: GeneID 103910
- NonActive_MYL7: GeneID 58498
- NonActive_RPS6KA1: GeneID 6195
- NonActive_RPS6KA3: GeneID 6197
- mRNA_GABARAPL1: GeneID 23710

Reactions
1. myosin II_containment: (nothing) => Active_myosin II
2. _containment: Active_ULK2 + Active_ATG13 + Active_ULK1 + Active_RB1CC1 + Active_C12orf44 <=> Active_ULK_complex
3. LC3 (Atg8/MAP1LC3B) -PE conjugation_containment: phosphatidylethanolamine + Active_MAP1LC3B <=> Active_LC3 (Atg8/MAP1LC3B) -PE conjugation
4. Atg5-Atg12-Atg16_containment: Active_ATG16L1 + Active_ATG12 + Active_ATG5 <=> Active_Atg5-Atg12-Atg16
5. mTOR complex1_containment: Active_MLST8 <=> Active_mTOR complex1
6. Atg5-Atg12 conjugation_containment: Active_ATG12 + Active_ATG5 <=> Active_Atg5-Atg12 conjugation
7. dynein_containment: Active_DYNLL1 <=> Active_dynein
8. microtubules_containment: (nothing) => Active_microtubules
9. GABARAP form II_containment: Active_GABARAP <=> Active_GABARAP form II
10. GABARAPL1 form II_containment: Active_GABARAPL1 <=> Active_GABARAPL1 form II
11. vVps34 Class III PI3K complex with Rubicon_containment: Active_BECN1 + Active_PIK3C3 + Active_UVRAG + Active_PIK3R4 + Active_KIAA0226 <=> Active_vVps34 Class III PI3K complex with Rubicon
12. Vps34Class III  PI3K complex_containment: Active_ATG14 + Active_BECN1 + Active_PIK3C3 + Active_PIK3R4 <=> Active_Vps34Class III  PI3K complex
13. Vps34 Class III PI3K complex with UVRAG_containment: Active_BECN1 + Active_PIK3C3 + Active_UVRAG + Active_PIK3R4 <=> Active_Vps34 Class III PI3K complex with UVRAG
14. Calcium-Calmodulin complex_containment: (nothing) => Active_Calcium-Calmodulin complex
15. GABARAP-L2/GATE-16 form II _containment: phosphatidylethanolamine + Active_GABARAPL2 <=> Active_GABARAP-L2/GATE-16 form II 
16. 5'-AMP-activated protein kinase_containment: (nothing) => Active_5'-AMP-activated protein kinase
17. Regulation_of_CASP3_on_ATG4D_using_Proteolytic Processing (degradation): NonActive_ATG4D => Active_ATG4D
   catalyst: Active_CASP3
18. Regulation_of_ATG4D_on_GABARAPL1_using_Proteolytic Processing (degradation): NonActive_GABARAPL1 => Active_GABARAPL1
   catalyst: Active_ATG4D
19. Regulation_of_ATG13_on_ULK1_using_Physical Interaction (conformational transition): NonActive_ULK1 => Active_ULK1
   catalyst: Active_ATG13
20. Regulation_of_RB1CC1_on_ULK1_using_Indirect: NonActive_ULK1 => Active_ULK1
   catalyst: Active_RB1CC1
21. Regulation_of_ULK1_on_ATG13_using_Phosphorylation (phosphorylation): NonActive_ATG13 => Active_ATG13
   catalyst: Active_ULK1
22. Regulation_of_ULK1_on_RB1CC1_using_Phosphorylation (phosphorylation): NonActive_RB1CC1 => Active_RB1CC1
   catalyst: Active_ULK1
23. Regulation_of_MTOR_on_ATG13_using_Phosphorylation (phosphorylation): NonActive_ATG13 => Active_ATG13
   inhibitor: Active_MTOR
24. Regulation_of_SH3GLB1_on_UVRAG_using_Physical Interaction (conformational transition): NonActive_UVRAG => Active_UVRAG
   catalyst: Active_SH3GLB1
25. Regulation_of_ATG13_on_RB1CC1_using_Physical Interaction (conformational transition): NonActive_RB1CC1 => Active_RB1CC1
   catalyst: Active_ATG13
26. Regulation_of_MTOR_on_ULK2_using_Phosphorylation (phosphorylation): NonActive_ULK2 => Active_ULK2
   inhibitor: Active_MTOR
27. Regulation_of_STK11_on_AMPK_using_Phosphorylation (phosphorylation): NonActive_5'-AMP-activated protein kinase => Active_5'-AMP-activated protein kinase
   catalyst: Active_STK11
28. Regulation_of_ATG4B_on_GATE-16-PE_using_Proteolytic Processing (degradation): NonActive_GABARAP-L2/GATE-16 form II  => Active_GABARAP-L2/GATE-16 form II 
   inhibitor: Active_ATG4B
29. Regulation_of_ATG4B_on_GABARAPL1-PE_using_Proteolytic Processing (degradation): NonActive_GABARAPL1 form II => Active_GABARAPL1 form II
   inhibitor: Active_ATG4B
30. Regulation_of_ATG4B_on_GABARAP-PE_using_Proteolytic Processing (degradation): NonActive_GABARAP form II => Active_GABARAP form II
   inhibitor: Active_ATG4B
31. Regulation_of_ATG4A_on_GABARAPL2_using_Proteolytic Processing (degradation): NonActive_GABARAPL2 => Active_GABARAPL2
   catalyst: Active_ATG4A
32. Regulation_of_ATG4B_on_GABARAP_using_Proteolytic Processing (degradation): NonActive_GABARAP => Active_GABARAP
   catalyst: Active_ATG4B
33. Regulation_of_ATG4B_on_GABARAPL2_using_Proteolytic Processing (degradation): NonActive_GABARAPL2 => Active_GABARAPL2
   catalyst: Active_ATG4B
34. Regulation_of_ATG4A_on_GATE-16-PE_using_Proteolytic Processing (degradation): NonActive_GABARAP-L2/GATE-16 form II  => Active_GABARAP-L2/GATE-16 form II 
   inhibitor: Active_ATG4A
35. Regulation_of_Autophagosome_on_Autophagy_using_Other: macroautophagy => macroautophagy
   catalyst: Autophagosome
36. Regulation_of_LC3-PE_on_Autophagosome_using_Physical Interaction (conformational transition): Autophagosome => Autophagosome
   catalyst: Active_LC3 (Atg8/MAP1LC3B) -PE conjugation
37. Regulation_of_RPTOR_on_MTOR_using_Physical Interaction (conformational transition): NonActive_MTOR => Active_MTOR
   catalyst: Active_RPTOR
38. Regulation_of_PINK1_on_BECN1_using_Physical Interaction (conformational transition): NonActive_BECN1 => Active_BECN1
   catalyst: Active_PINK1
39. Regulation_of_MTOR_on_RPTOR_using_Phosphorylation (phosphorylation): NonActive_RPTOR => Active_RPTOR
   catalyst: Active_MTOR
40. Regulation_of_MLST8_on_MTOR_using_Physical Interaction (conformational transition): NonActive_MTOR => Active_MTOR
   catalyst: Active_MLST8
41. Regulation_of_BECN1_on_PIK3C3_using_Physical Interaction (conformational transition): NonActive_PIK3C3 => Active_PIK3C3
   catalyst: Active_BECN1
42. Regulation_of_LC3-PE_on_Autophagy_using_Other: macroautophagy => macroautophagy
   catalyst: Active_LC3 (Atg8/MAP1LC3B) -PE conjugation
43. Regulation_of_MTOR_on_ULK1_using_Indirect: NonActive_ULK1 => Active_ULK1
   inhibitor: Active_MTOR
44. Regulation_of_RHEB_on_MTOR_using_Physical Interaction (conformational transition): NonActive_MTOR => Active_MTOR
   catalyst: Active_RHEB
45. Regulation_of_TSC2_on_RHEB_using_Physical Interaction (conformational transition): NonActive_RHEB => Active_RHEB
   inhibitor: Active_TSC2
46. Regulation_of_TSC1_on_TSC2_using_Physical Interaction (conformational transition): NonActive_TSC2 => Active_TSC2
   catalyst: Active_TSC1
47. Regulation_of_AMPK_on_TSC2_using_Phosphorylation (phosphorylation): NonActive_TSC2 => Active_TSC2
   catalyst: Active_5'-AMP-activated protein kinase
48. Regulation_of_BCL2_on_BECN1_using_Physical Interaction (conformational transition): NonActive_BECN1 => Active_BECN1
   inhibitor: Active_BCL2
49. Regulation_of_UVRAG_on_BECN1_using_Physical Interaction (conformational transition): NonActive_BECN1 => Active_BECN1
   catalyst: Active_UVRAG
50. Regulation_of_AMBRA1_on_BECN1_using_Physical Interaction (conformational transition): NonActive_BECN1 => Active_BECN1
   catalyst: Active_AMBRA1
51. Regulation_of_ATG13_on_ULK2_using_Physical Interaction (conformational transition): NonActive_ULK2 => Active_ULK2
   catalyst: Active_ATG13
52. Regulation_of_BECN1_on_BECN1_using_Physical Interaction (conformational transition): NonActive_BECN1 => Active_BECN1
   catalyst: Active_BECN1
53. Regulation_of_AKT1S1_on_RPTOR_using_Physical Interaction (conformational transition): NonActive_RPTOR => Active_RPTOR
   inhibitor: Active_AKT1S1
54. Regulation_of_AKT1S1_on_MTOR_using_Indirect: NonActive_MTOR => Active_MTOR
   inhibitor: Active_AKT1S1
55. Regulation_of_ULK2_on_ATG13_using_Phosphorylation (phosphorylation): NonActive_ATG13 => Active_ATG13
   catalyst: Active_ULK2
56. Regulation_of_RB1CC1_on_ULK2_using_Physical Interaction (conformational transition): NonActive_ULK2 => Active_ULK2
   catalyst: Active_RB1CC1
57. Regulation_of_MTOR_on_AKT1S1_using_Phosphorylation (phosphorylation): NonActive_AKT1S1 => Active_AKT1S1
   inhibitor: Active_MTOR
58. Regulation_of_AKT1_on_TSC2_using_Phosphorylation (phosphorylation): NonActive_TSC2 => Active_TSC2
   inhibitor: Active_AKT1
59. Regulation_of_PMAIP1_on_MCL1_using_Physical Interaction (conformational transition): NonActive_MCL1 => Active_MCL1
   inhibitor: Active_PMAIP1
60. Regulation_of_ATG12_on_ATG5_using_Other: NonActive_ATG5 => Active_ATG5
   catalyst: Active_ATG12
61. Regulation_of_Atg5/12_on_ATG16L1_using_Physical Interaction (conformational transition): NonActive_ATG16L1 => Active_ATG16L1
   catalyst: Active_Atg5-Atg12 conjugation
62. Regulation_of_CAMKK2_on_AMPK_using_Phosphorylation (phosphorylation): NonActive_5'-AMP-activated protein kinase => Active_5'-AMP-activated protein kinase
   catalyst: Active_CAMKK2
63. Regulation_of_AKT1_on_RAF1_using_Phosphorylation (phosphorylation): NonActive_RAF1 => Active_RAF1
   inhibitor: Active_AKT1
64. Regulation_of_FAM48A_on_ATG9A_using_Physical Interaction (conformational transition): NonActive_ATG9A => Active_ATG9A
   catalyst: Active_FAM48A
65. Regulation_of_CISD2_on_BCL2_using_Physical Interaction (conformational transition): NonActive_BCL2 => Active_BCL2
   catalyst: Active_CISD2
66. Regulation_of_BCL2L11_on_BCL2_using_Physical Interaction (conformational transition): NonActive_BCL2 => Active_BCL2
   inhibitor: Active_BCL2L11
67. Regulation_of_BCL2L11_on_BCL2L1_using_Physical Interaction (conformational transition): NonActive_BCL2L1 => Active_BCL2L1
   inhibitor: Active_BCL2L11
68. Regulation_of_Atg5/12/16_on_Autophagosome_using_Physical Interaction (conformational transition): Autophagosome => Autophagosome
   catalyst: Active_Atg5-Atg12-Atg16
69. Regulation_of_PE_on_MAP1LC3B_using_Physical Interaction (conformational transition): NonActive_MAP1LC3B => Active_MAP1LC3B
   catalyst: phosphatidylethanolamine
70. Regulation_of_C12orf44_on_ATG13_using_Physical Interaction (conformational transition): NonActive_ATG13 => Active_ATG13
   catalyst: Active_C12orf44
71. Regulation_of_ULK2_on_ULK2_using_Phosphorylation (phosphorylation): NonActive_ULK2 => Active_ULK2
   modifier: Active_ULK2
72. Regulation_of_ATG14_on_BECN1_using_Physical Interaction (conformational transition): NonActive_BECN1 => Active_BECN1
   catalyst: Active_ATG14
73. Regulation_of_ROS/RNS_on_ATG4A_using_Other: NonActive_ATG4A => Active_ATG4A
   inhibitor: Reactive Oxygen/Nitrogen Species/
74. Regulation_of_ROS/RNS_on_ATG4B_using_Other: NonActive_ATG4B => Active_ATG4B
   inhibitor: Reactive Oxygen/Nitrogen Species/
75. Regulation_of_FOXO1_on_ATG7_using_Physical Interaction (conformational transition): NonActive_ATG7 => Active_ATG7
   catalyst: Active_FOXO1
76. Regulation_of_ULK1_on_ULK1_using_Phosphorylation (phosphorylation): NonActive_ULK1 => Active_ULK1
   modifier: Active_ULK1
77. Regulation_of_RHEB_on_FKBP8_using_Physical Interaction (conformational transition): NonActive_FKBP8 => Active_FKBP8
   inhibitor: Active_RHEB